Reaction: acyl-CoA:1-acyl-sn-glycero-3-phosphoethanolamine O-acyltransferase
KEGG reaction R04480

[Equation]
Phosphatidylethanolamine + CoA <=> 1-Acyl-sn-glycero-3-phosphoethanolamine + Acyl-CoA

[Compounds]
CoA (C00010, C21H36N7O16P3S)
Acyl-CoA (C00040, C22H35N7O17P3SR)
Phosphatidylethanolamine (C00350, C7H12NO8PR2)
1-Acyl-sn-glycero-3-phosphoethanolamine (C04438, C6H13NO7PR)

[Substrate-product pairs]
CoA / Acyl-CoA (RC00004)
Phosphatidylethanolamine / 1-Acyl-sn-glycero-3-phosphoethanolamine (RC00037)

[Pathways]
Glycerophospholipid metabolism (map00564)

[Enzymes]
1-acylglycerophosphocholine O-acyltransferase (EC 2.3.1.23)

[Orthologs]
lysophospholipid acyltransferase (LPCAT4, AGPAT7, K13512): human LPCAT4
lysophospholipid acyltransferase 5 (LPCAT3, MBOAT5, K13515): human LPCAT3
lysophospholipid acyltransferase 1/2 (MBOAT1_2, K13517): human MBOAT2, MBOAT1
lysophospholipid acyltransferase (LPT1, ALE1, K13519): budding yeast ALE1; Arabidopsis LPLAT1, LPLAT2
